Losartan (part 1 of 2)
Rattus norvegicus, Comparative Toxicogenomics Database, MeSH D019808

Losartan results in decreased expression of mRNA:
- Acta2, Actg2, Alox15, Cd74, Col1a1, Col3a1, Dcn, Eln, Lox, Lum, Mgp, Mmp23, Myh11, Pdlim3, Plat, RT1-Da, RT1-S3, Sdc2, Sparc, Tnc (PMID 15100363)
- Col4a1, Edn1, Fn1, Nos2, Tgfb1 (PMID 16191423)
- Agtr1a, Nfe2l2, Tomm20 (PMID 18765277)
- Ccl2, Faslg (PMID 10925121)
- Timp1, Timp2 (PMID 20137537)
- Agtr2 (PMID 9336375)
- Atp1a3 (PMID 18418421)
- Bax (PMID 12845756)
- Ccr2 (PMID 17922026)
- Ednra (PMID 23091284)
- Mmp9 (PMID 18971572)
- Nppb (PMID 15969258)
- Ptgs2 (PMID 17244722)

Losartan results in decreased expression of protein:
- Ace, Acta2, AGTR1, Mapk14 (PMID 28091615)
- Alox15, Itga3, Itga6, Sdc2 (PMID 15100363)
- Edn1, Fn1, Nos2, Tgfb1 (PMID 16191423)
- Cat, Il1a, Tnf (PMID 23875703)
- Nppa, Nppb (PMID 12198334)
- Agt (PMID 9533614)
- Agtr1a (PMID 18300857)
- Alox5 (PMID 21377515)
- Atp1a3 (PMID 18418421)
- Bcl2 (PMID 12623880)
- Ccl2 (PMID 17922026)
- Ptgs2 (PMID 17244722)
- Tjp1 (PMID 18400868)

Losartan results in increased expression of protein:
- Ace2, Nr1h3 (PMID 28091615)
- Cycs, Gja1 (PMID 18971572)
- Ifng, Il6 (PMID 23875703)
- Agt (PMID 12411096)
- Agtr2 (PMID 18300857)
- Atp1a2 (PMID 18418421)
- Bax (PMID 12623880)
- Bcl2 (PMID 19298698)
- Nos2 (PMID 18390819)
- Ren (PMID 12013499)
- Tgfb1 (PMID 17784886)

Losartan results in increased expression of mRNA:
- Il10, Nos3 (PMID 18971572)
- Nrf1, Ppargc1a (PMID 18765277)
- Ace2 (PMID 15897343)
- AGTR1 (PMID 9533614)
- Agtr1a (PMID 11893553)
- Atp1a2 (PMID 18418421)
- Hmox1 (PMID 19804535)
- Ren (PMID 16221218)

Losartan results in increased activity of protein:
- Mapk1, Mapk3 (PMID 11711055)
- Ace2 (PMID 15897343)
- Hmox1 (PMID 19804535)
- Ren (PMID 9431853)

Losartan affects the expression of protein:
- Bcl2, Myc, Tp53 (PMID 22000973)
- Adrb2 (PMID 9260993)

Losartan results in decreased activity of protein:
- Casp3, Casp8 (PMID 23875703)
- Agt (PMID 17224469)
- Sod2 (PMID 18765277)

Losartan results in increased phosphorylation of protein:
- Mapk1, Mapk3, Nos1 (PMID 20056918)
- Nos3 (PMID 18390819)

Losartan results in increased cleavage of protein:
- Casp3, Casp9 (PMID 12623880)

Losartan affects the expression of mRNA:
- Nos2, Nos3 (PMID 12198324)

Losartan results in decreased activity of protein modified form:
- Agt (PMID 12084390)

Losartan results in decreased expression of protein alternative form:
- Agt (PMID 15213268)

Losartan results in decreased expression of protein modified form:
- Agt (PMID 23875703)

Losartan results in decreased susceptibility to protein modified form:
- Agt (PMID 19183357)

Losartan results in increased secretion of protein:
- Agt (PMID 15897343)

Losartan results in increased secretion of protein alternative form:
- Agt (PMID 15897343)

Interactions in context:
- Losartan inhibits the reaction [Testosterone results in increased activity of ACE protein] (PMID 25673179)
- Losartan inhibits the reaction [AGT protein results in decreased expression of ACE2 mRNA] (PMID 16176966)
- Losartan inhibits the reaction [AGT protein results in decreased expression of ACE2 protein] (PMID 16176966)
- Losartan inhibits the reaction [Tobacco Smoke Pollution results in decreased expression of ACE2 protein] (PMID 20178811)
- Losartan inhibits the reaction [Glucose promotes the reaction [Linoleic Acid promotes the reaction [Azoxymethane results in increased expression of AGER protein]]] (PMID 22467055)
- Losartan inhibits the reaction [Linoleic Acid promotes the reaction [Glucose promotes the reaction [Azoxymethane results in increased expression of AGER protein]]] (PMID 22467055)
- Carvedilol inhibits the reaction [Losartan results in decreased susceptibility to AGT protein modified form] (PMID 19183357)
- [Lisinopril co-treated with Losartan] results in increased expression of AGT mRNA (PMID 16221218)
- [Losartan co-treated with Carvedilol] results in decreased susceptibility to AGT protein modified form (PMID 21166975)
- Losartan inhibits the reaction [AGT protein affects the abundance of Cholesterol] (PMID 19109942)
- Losartan inhibits the reaction [AGT protein affects the localization of Calcium] (PMID 21613610)
- Losartan inhibits the reaction [AGT protein affects the localization of Lipids] (PMID 19109942)
- Losartan inhibits the reaction [AGT protein alternative form results in increased expression of PDGFA mRNA alternative form] (PMID 12431451)
- Losartan inhibits the reaction [[AGT protein binds to and results in increased localization of AGTR1A protein] which results in increased expression of PTGS2 protein] (PMID 18267125)
- Losartan inhibits the reaction [[AGT protein binds to and results in increased localization of AGTR1A protein] which results in increased phosphorylation of and results in increased activity of MAPK1 protein] (PMID 18267125)
- Losartan inhibits the reaction [[AGT protein binds to and results in increased localization of AGTR1A protein] which results in increased phosphorylation of and results in increased activity of MAPK3 protein] (PMID 18267125)
- Losartan inhibits the reaction [AGT protein inhibits the reaction [Glycochenodeoxycholic Acid results in increased activity of CASP3 protein]] (PMID 23300732)
- Losartan inhibits the reaction [AGT protein modified form results in increased expression of BAX protein] (PMID 19298698)
- Losartan inhibits the reaction [AGT protein modified form results in increased expression of S1PR1 mRNA] (PMID 29609002)
- Losartan inhibits the reaction [AGT protein modified form results in increased expression of S1PR1 protein] (PMID 29609002)
- Losartan inhibits the reaction [AGT protein modified form results in increased phosphorylation of GSK3B protein] (PMID 22982863)
- Losartan inhibits the reaction [AGT protein modified form results in increased phosphorylation of MAPT protein] (PMID 22982863)
- Losartan inhibits the reaction [AGT protein results in decreased abundance of NADP] (PMID 38356441)
- Losartan inhibits the reaction [AGT protein results in decreased expression of CPT1A mRNA] (PMID 19109942)
- Losartan inhibits the reaction [AGT protein results in increased abundance of Fatty Acids, Nonesterified] (PMID 19109942)
- Losartan inhibits the reaction [AGT protein results in increased abundance of Glycerol] (PMID 15741261)
- Losartan inhibits the reaction [AGT protein results in increased abundance of Norepinephrine] (PMID 15741261)
- Losartan inhibits the reaction [AGT protein results in increased abundance of Triglycerides] (PMID 19109942)
- Losartan inhibits the reaction [AGT protein results in increased activity of CREB1 protein] (PMID 15728788)
- Losartan inhibits the reaction [AGT protein results in increased cleavage of SREBF1 protein] (PMID 25398788)
- Losartan inhibits the reaction [AGT protein results in increased expression of ATP1A1 mRNA] (PMID 14630723)
- Losartan inhibits the reaction [AGT protein results in increased expression of CYBA mRNA] (PMID 38356441)
- Losartan inhibits the reaction [AGT protein results in increased expression of ENG mRNA] (PMID 15539634)
- Losartan inhibits the reaction [AGT protein results in increased expression of ENG protein] (PMID 15539634)
- Losartan inhibits the reaction [AGT protein results in increased expression of FASN mRNA] (PMID 19109942)
- Losartan inhibits the reaction [AGT protein results in increased expression of FOS protein] (PMID 11463773)
- Losartan inhibits the reaction [AGT protein results in increased expression of HMGCR mRNA] (PMID 19109942)
- Losartan inhibits the reaction [AGT protein results in increased expression of HSPA5 protein] (PMID 25398788)
- Losartan inhibits the reaction [AGT protein results in increased expression of MYLK protein] (PMID 18511912)
- Losartan inhibits the reaction [AGT protein results in increased expression of NCF2 mRNA] (PMID 38356441)
- Losartan inhibits the reaction [AGT protein results in increased expression of PARP1 protein] (PMID 21613793)
- Losartan inhibits the reaction [AGT protein results in increased expression of PDGFB mRNA] (PMID 17043664)
- Losartan inhibits the reaction [AGT protein results in increased expression of PDGFD mRNA] (PMID 17043664)
- Losartan inhibits the reaction [AGT protein results in increased expression of PDGFRB mRNA] (PMID 17043664)
- Losartan inhibits the reaction [AGT protein results in increased expression of POSTN mRNA] (PMID 15121739)
- Losartan inhibits the reaction [AGT protein results in increased expression of PPARA mRNA] (PMID 19109942)
- Losartan inhibits the reaction [AGT protein results in increased expression of PPARGC1A mRNA] (PMID 19109942)
- Losartan inhibits the reaction [AGT protein results in increased expression of PPARG mRNA] (PMID 19109942)
- Losartan inhibits the reaction [AGT protein results in increased expression of PTHLH mRNA] (PMID 15728788)
- Losartan inhibits the reaction [AGT protein results in increased expression of PTHLH protein] (PMID 15728788)
- Losartan inhibits the reaction [AGT protein results in increased expression of REG3G mRNA] (PMID 27798352)
- Losartan inhibits the reaction [AGT protein results in increased expression of SREBF1 mRNA] (PMID 19109942)
- Losartan inhibits the reaction [AGT protein results in increased expression of TSC22D1 mRNA] (PMID 26464165)
- Losartan inhibits the reaction [AGT protein results in increased expression of UCP2 mRNA] (PMID 19109942)
- Losartan inhibits the reaction [AGT protein results in increased expression of UCP3 mRNA] (PMID 19109942)
- Losartan inhibits the reaction [AGT protein results in increased phosphorylation of EIF2S1 protein] (PMID 25398788)
- Losartan inhibits the reaction [AGT protein results in increased phosphorylation of MAPK1 protein] (PMID 18511912)
- Losartan inhibits the reaction [AGT protein results in increased phosphorylation of MAPK3 protein] (PMID 18511912)
- Losartan inhibits the reaction [AGT protein results in increased phosphorylation of SREBF1 protein] (PMID 19109942)
- Losartan inhibits the reaction [AGT protein results in increased secretion of COL3A1 protein] (PMID 16539842)
- Losartan inhibits the reaction [AGT protein results in increased secretion of PRL protein] (PMID 14722030)
- Losartan inhibits the reaction [bisphenol A results in increased expression of AGT protein] (PMID 38027817)
- Losartan inhibits the reaction [Carvedilol results in decreased susceptibility to AGT protein modified form] (PMID 19183357)
- Losartan inhibits the reaction [Ethanol results in increased secretion of AGT protein alternative form] (PMID 22982071)
- Losartan inhibits the reaction [Folic Acid results in increased localization of AGT protein] (PMID 15728788)
- Losartan inhibits the reaction [Folic Acid results in increased localization of [AGT protein binds to AGTR1A protein]] (PMID 15728788)
- Losartan inhibits the reaction [Isoproterenol results in increased expression of AGT protein] (PMID 11709406)
- Losartan inhibits the reaction [[Phenylephrine results in increased expression of AGT protein] which results in increased activity of MMP2 protein] (PMID 16251426)
- Losartan inhibits the reaction [Sodium Chloride results in increased expression of AGT protein] (PMID 20232302)
- Losartan inhibits the reaction [Tobacco Smoke Pollution results in increased expression of AGT protein] (PMID 20178811)
- Losartan promotes the reaction [AGTR2 protein binds to AGT protein] (PMID 11967826)
- Losartan promotes the reaction [Isoproterenol results in increased expression of AGT protein] (PMID 11709406)
- [Cilazapril co-treated with Losartan] promotes the reaction [Doxorubicin results in increased expression of AGTR1 mRNA] (PMID 15331931)
- Losartan binds to and results in decreased activity of AGTR1 protein (PMID 15809360)
- Losartan inhibits the reaction [Doxorubicin results in increased expression of AGTR1 mRNA] (PMID 15331931)
- Losartan inhibits the reaction [Doxorubicin results in increased expression of AGTR1 protein] (PMID 15157388)
- Losartan binds to and results in decreased activity of AGTR1A protein (PMID 15728788, 18267125, 18300857)
- Losartan inhibits the reaction [Carbon Tetrachloride results in increased expression of AGTR1A mRNA] (PMID 12930639)
- Losartan inhibits the reaction [Carbon Tetrachloride results in increased expression of AGTR1A protein] (PMID 12930639)
- [Losartan co-treated with Cilazapril] inhibits the reaction [Doxorubicin results in decreased expression of AGTR2 mRNA] (PMID 15331931)
- Losartan inhibits the reaction [Doxorubicin results in decreased expression of AGTR2 mRNA] (PMID 15331931)
- Losartan inhibits the reaction [Trinitrobenzenesulfonic Acid results in increased expression of BAK1 mRNA] (PMID 15502641)
- Losartan inhibits the reaction [Trinitrobenzenesulfonic Acid results in increased expression of BAX mRNA] (PMID 15502641)
- Losartan promotes the reaction [Trinitrobenzenesulfonic Acid results in decreased expression of BCL2 mRNA] (PMID 15502641)
- Losartan affects the reaction [[Warfarin co-treated with Vitamin K 1] affects the expression of BMP2 mRNA] (PMID 27412937)
- Losartan affects the reaction [[Warfarin co-treated with Vitamin K 1] affects the expression of BMP2 protein] (PMID 27412937)
- Losartan inhibits the reaction [Testosterone results in increased activity of CASP3 protein] (PMID 25673179)
- Losartan inhibits the reaction [Streptozocin results in decreased activity of CAT protein] (PMID 30958922)
- Losartan inhibits the reaction [Estrogens deficiency results in increased expression of CCL2 protein] (PMID 19553526)
- Losartan inhibits the reaction [Ethylene Glycol results in increased expression of CCL2 protein] (PMID 16284884)
- Losartan inhibits the reaction [glyoxylic acid results in increased expression of CCL2 protein] (PMID 37454925)
- Losartan inhibits the reaction [Estrogens deficiency results in increased expression of CCL3 protein] (PMID 19553526)
- Losartan inhibits the reaction [Ethylene Glycol results in increased expression of CCL5 protein] (PMID 16284884)
- Losartan inhibits the reaction [glyoxylic acid results in increased expression of CD44 protein] (PMID 37454925)
- Losartan inhibits the reaction [Paraquat results in increased expression of COL3A1 protein] (PMID 25233898)
- Losartan inhibits the reaction [Folic Acid results in increased activity of CREB1 protein] (PMID 15728788)
- Dexamethasone promotes the reaction [Losartan inhibits the reaction [Tobacco Smoke Pollution results in increased expression of CRP protein]] (PMID 32812458)
- Losartan inhibits the reaction [Tobacco Smoke Pollution results in increased expression of CRP protein] (PMID 32812458)
- Losartan inhibits the reaction [Cadmium results in decreased expression of CUBN protein] (PMID 24093454)
- Losartan inhibits the reaction [Estrogens deficiency results in increased expression of CXCL1 protein] (PMID 19553526)
- Losartan inhibits the reaction [Nitroglycerin results in increased expression of EDN1 protein] (PMID 12901495)
- Atorvastatin promotes the reaction [Losartan results in decreased expression of EDNRA mRNA] (PMID 23091284)
- Losartan promotes the reaction [Atorvastatin results in decreased expression of EDNRA mRNA] (PMID 23091284)
- Losartan inhibits the reaction [Carbon Tetrachloride results in increased activity of GPT protein] (PMID 15573910)
- Losartan inhibits the reaction [Cadmium results in increased expression of HAVCR1] (PMID 24093454)
- cobaltiprotoporphyrin promotes the reaction [Losartan results in increased activity of HMOX1 protein] (PMID 19804535)
- cobaltiprotoporphyrin promotes the reaction [Losartan results in increased expression of HMOX1 mRNA] (PMID 19804535)
- Dexamethasone promotes the reaction [Losartan inhibits the reaction [Tobacco Smoke Pollution results in increased expression of ICAM1 protein]] (PMID 32812458)
- Losartan inhibits the reaction [Tobacco Smoke Pollution results in increased expression of ICAM1 protein] (PMID 32812458)
- [Losartan co-treated with Vitamin D] inhibits the reaction [Amiodarone results in decreased expression of IFNG protein] (PMID 34590760)
- Losartan inhibits the reaction [Amiodarone results in decreased expression of IFNG protein] (PMID 34590760)
- Losartan inhibits the reaction [Amiodarone results in increased expression of IL4 protein] (PMID 34590760)
- [Vitamin D co-treated with Losartan] inhibits the reaction [Amiodarone results in increased expression of IL4 protein] (PMID 34590760)
- [Losartan co-treated with Vitamin D] inhibits the reaction [Amiodarone results in increased expression of IL6 protein] (PMID 34590760)
- Losartan inhibits the reaction [Amiodarone results in increased expression of IL6 protein] (PMID 34590760)
- Losartan inhibits the reaction [bisphenol A results in increased expression of IL6 mRNA] (PMID 30677511)
- Losartan inhibits the reaction [bisphenol A results in increased expression of IL6 protein] (PMID 38027817)
- Losartan inhibits the reaction [Ethylene Glycol results in increased expression of IL6 protein] (PMID 16284884)
- Losartan inhibits the reaction [Calcium Oxalate results in increased expression of ITPR1 protein] (PMID 37454925)
- Losartan inhibits the reaction [Calcium Oxalate results in increased expression of ITPR2 protein] (PMID 37454925)
- [Losartan co-treated with Vitamin D] inhibits the reaction [Amiodarone results in increased phosphorylation of JUN protein] (PMID 34590760)
- Losartan inhibits the reaction [Amiodarone results in increased phosphorylation of JUN protein] (PMID 34590760)
- Losartan inhibits the reaction [Cyclosporine results in increased expression of KDR mRNA] (PMID 12110003)
- Losartan inhibits the reaction [bisphenol A results in increased expression of KNG1 protein] (PMID 38027817)
- 2-(2-amino-3-methoxyphenyl)-4H-1-benzopyran-4-one inhibits the reaction [Losartan results in increased phosphorylation of MAPK1 protein] (PMID 20056918)
- [Losartan co-treated with Vitamin D] inhibits the reaction [Amiodarone results in increased phosphorylation of MAPK1 protein] (PMID 34590760)
- Losartan inhibits the reaction [Amiodarone results in increased phosphorylation of MAPK1 protein] (PMID 34590760)
- [Losartan co-treated with Vitamin D] inhibits the reaction [Amiodarone results in increased phosphorylation of MAPK14 protein] (PMID 34590760)
- Losartan inhibits the reaction [Amiodarone results in increased phosphorylation of MAPK14 protein] (PMID 34590760)
- 2-(2-amino-3-methoxyphenyl)-4H-1-benzopyran-4-one inhibits the reaction [Losartan results in increased phosphorylation of MAPK3 protein] (PMID 20056918)
- [Losartan co-treated with Vitamin D] inhibits the reaction [Amiodarone results in increased phosphorylation of MAPK3 protein] (PMID 34590760)
- Losartan inhibits the reaction [Amiodarone results in increased phosphorylation of MAPK3 protein] (PMID 34590760)
- Losartan inhibits the reaction [Carbon Tetrachloride results in increased activity of MMP2 protein] (PMID 12930639)
- Dexamethasone promotes the reaction [Losartan inhibits the reaction [Tobacco Smoke Pollution results in increased expression of MMP9 protein]] (PMID 32812458)
- Losartan inhibits the reaction [Paraquat results in increased expression of MMP9 mRNA] (PMID 25233898)
- Losartan inhibits the reaction [Tobacco Smoke Pollution results in increased expression of MMP9 protein] (PMID 32812458)
- Losartan inhibits the reaction [Streptozocin results in decreased expression of MYH6 mRNA] (PMID 15362513)
- Losartan inhibits the reaction [Streptozocin results in decreased expression of MYH6 protein] (PMID 15362513)
- Losartan inhibits the reaction [Streptozocin results in increased expression of MYH7 mRNA] (PMID 15362513)
- Losartan inhibits the reaction [Streptozocin results in increased expression of MYH7 protein] (PMID 15362513)
- Losartan inhibits the reaction [Ethanol affects the localization of NCF1 protein] (PMID 22497828, 22982071)
- Losartan inhibits the reaction [Streptozocin results in decreased expression of NDST1 protein] (PMID 15793251)
- Losartan inhibits the reaction [Ethylene Glycol results in increased expression of NFKB1 protein] (PMID 16284884)
- 2-(2-amino-3-methoxyphenyl)-4H-1-benzopyran-4-one inhibits the reaction [Losartan results in increased phosphorylation of NOS1 protein] (PMID 20056918)
- [Losartan co-treated with Atorvastatin] results in increased expression of NOS3 mRNA (PMID 23091284)
- Losartan inhibits the reaction [Sodium Chloride results in decreased expression of NOS3 protein] (PMID 20232302)
- Losartan inhibits the reaction [Nitric Oxide deficiency results in increased expression of NPPA mRNA] (PMID 12198334)
- [Atenolol co-treated with Losartan co-treated with Doxazosin] results in decreased expression of NPPB mRNA (PMID 15969258)
- [Losartan co-treated with Doxazosin] results in decreased expression of NPPB mRNA (PMID 15969258)
- [Losartan co-treated with Nifedipine] results in decreased expression of NPPB mRNA (PMID 17666919)
- Losartan inhibits the reaction [Nitric Oxide deficiency results in increased expression of NPPB mRNA] (PMID 12198334)
- Losartan inhibits the reaction [Carbon Tetrachloride results in increased expression of PDGFB protein] (PMID 12930639)
- Losartan inhibits the reaction [Ethanol results in increased expression of PRKCB protein] (PMID 22497828)
- Losartan inhibits the reaction [Phenylephrine results in increased expression of PTGS2 mRNA] (PMID 17244722)
- Losartan inhibits the reaction [Phenylephrine results in increased expression of PTGS2 protein] (PMID 17244722)
- Losartan inhibits the reaction [Folic Acid results in decreased expression of PTH1R protein] (PMID 15728788)
- Losartan inhibits the reaction [Gentamicins results in decreased expression of PTH1R protein] (PMID 15728788)
- Losartan inhibits the reaction [Folic Acid results in increased expression of PTHLH mRNA] (PMID 15728788)
- Losartan inhibits the reaction [Folic Acid results in increased expression of PTHLH protein] (PMID 15728788)
